MNXR179097: tRNA (guanine-N2-)-methyltransferase

Reaction: S-adenosyl-L-homocysteine + tRNA containing N2-methylguanine = S-adenosyl-L-methionine + Some-tRNA
Not balanced or not checked.
EC numbers: 2.1.1.32 (Transferred entry: 2.1.1.213, 2.1.1.214, 2.1.1.215 and 2.1.1.216)

The same reaction in each source database:
- ModelSEED rxn29926 (tRNA (guanine-N2-)-methyltransferase; N2,N2-dimethylguanine tRNA methyltransferase; TRNA-(GUANINE-N2-)-METHYLTRANSFERASE-RXN.c): S-Adenosyl-L-methionine + Some-tRNA = S-Adenosyl-homocysteine + tRNA containing N2-methylguanine
